Automatic matches of the figure's words to Homo sapiens gene names (unchecked): KCND2, KCNIP2, IL1B, KCNAB1, MYH6, GATA4

Caption: The top two networks identified by Ingenuity Pathway Analysis based on qPCR-expression data were merged. Potential interactions between KCNAB1 and MYH6 (MHCα) or GATA factors were incorporated into the analysis and indicated by dashed black lines. Relative gene expression differences between the WT and KO groups are depicted by a colour gradient from green to red; green represents higher expression for WT, whereas red represents KO. ERK1/2, extracellular signal-regulated protein kinases 1 and 2; IL1, Interleukin-1; IL1B, Interleukin 1-Beta; IL6, Interleukin-6; KCND2, Kv4.2; KCNIP2, Kv Channel Interacting Protein 2; KCNAB1, Kv Beta 1.1; MYH6, Myosin heavy chain alpha; NFkB, Nuclear Factor Kappa-B; PI3K, Phosphoinositide-3-Kinase; PIK3R1, Phosphoinositide-3-Kinase Regulatory Subunit 1; Pka, cAMP-dependent Protein Kinase, Pkc, Protein Kinase C; RsK, Ribosomal Protein S6 Kinase.
Paper: Deletion of Kvβ1.1 subunit leads to electrical and haemodynamic changes causing cardiac hypertrophy in female murine hearts. Jared Tur, et al. Exp Physiol. ;101(4):494-508. PMC4827621, Figure 9
Pathway figure: Deletion of KvB1.1 subunit leads to electrical and haemodynamic changes causing cardiac hypertrophy in female murine hearts
